GYS1 (glycogen synthase 1)
Oryctolagus cuniculus, PhosphoSitePlus regulatory sites

Protein type: Carbohydrate Metabolism - starch and sucrose; EC 2.4.1.11; Transferase
UniProt: P13834

Modified sites with a known effect (7):
- S8 phosphorylation: MPLSRTLsVSSLPGL | function: enzymatic activity, inhibited | note: simultaneous mutation of both NH2- and COOH-terminal sites was necessary to cause substantial increases in the activity ratio. | PMID 10909964; 7929255
- S11 phosphorylation: SRTLSVSsLPGLEDW | function: enzymatic activity, inhibited | note: simultaneous mutation of both NH2- and COOH-terminal sites was necessary to cause substantial increases in the activity ratio. | PMID 10909964; 7929255
- S641 phosphorylation: YRYPRPAsVPPSPSL | domain Glycogen_syn | function: enzymatic activity, inhibited | PMID 10909964; 16275910; 6402364; 7759494; 7929255; 8226927; 8546708
- S645 phosphorylation: RPASVPPsPSLSRHS | domain Glycogen_syn | function: enzymatic activity, inhibited | PMID 10909964; 6402364; 7759494; 7929255; 8226927; 8546708
- S649 phosphorylation: VPPSPSLsRHSSPHQ | domain Glycogen_syn | function: enzymatic activity, inhibited | note: activated by insulin treatment | PMID 10909964; 6402364
- S653 phosphorylation: PSLSRHSsPHQSEDE | domain Glycogen_syn | function: enzymatic activity, inhibited | PMID 10909964
- S657 phosphorylation: RHSSPHQsEDEEEPR | domain Glycogen_syn | function: enzymatic activity, inhibited; phosphorylation | note: simultaneous mutation of both NH2- and COOH-terminal sites was necessary to cause substantial increases in the activity ratio.; primes protein for GSK3 phosphorylation | PMID 10909964; 6819160; 7929255
